# Trinucleotide repeat containing 4 (gene TNRC4, UniProt A1L544, BMDBP01679)

Organism: Bos taurus
Type: enzyme
General function: Involved in nucleic acid binding

## Associated metabolites
trans-Aconitic acid